Ligand: tripitramine
Type: synthetic organic

Targets:
1. M1 receptor [CHRM1] (antagonist, non-selective; pKi 8.8; human; PMID 7805774)
2. M2 receptor [CHRM2] (antagonist, selective; pKi 9.6; human; PMID 7805774)
3. M3 receptor [CHRM3] (antagonist, non-selective; pKi 6.8; human; PMID 18595721)
4. M4 receptor [CHRM4] (antagonist; pKi 7.9; human; PMID 18595721)
5. M5 receptor [CHRM5] (antagonist; pKi 7.5; human; PMID 7805774)